Pathway figure: Proposed Cyclic Pathway for the Fucose Transfer Catalyzed for FUT8
Paper: FUT8 Catalysis Involves GDP-Fucose–Induced
Loop Activation Promoting a Reaction at the SN1‑SN2 Frontier. Ignacio Sanz-Martínez, et al. ACS Catal. 2025 Dec 19;16(4). PMC12930516, F3
Automatic matches of the figure's words to Mus musculus gene names (unchecked): oh, Fut8, Meta, pr
